ACYP1 (Homo sapiens): relations recorded in HumanCyc
These relations were computed from reaction records, so a cited paper may support only one of the underlying steps.

ACYP1 controls consumption of acyl monophosphate.
ACYP1 controls production of carboxylic acid anion.